A KEGG ortholog group

## Reactions catalysed
* Guanosine + Orthophosphate <=> Guanine + alpha-D-Ribose 1-phosphate (R02147)

## Pathways
* Purine metabolism (map00230)
* Metabolic pathways (map01100)
* Nucleotide metabolism (map01232)

## Modules
* Pentose bisphosphate pathway (nucleoside degradation), archaea, nucleoside/NMP => 3-PGA/glycerone phosphate (M00968)

## Functional classification
* Enzymes > 2. Transferases > 2.4  Glycosyltransferases > 2.4.2  Pentosyltransferases > 2.4.2.15  this ortholog

The ortholog described above: guanosine phosphorylase
KEGG ortholog K26211
EC: 2.4.2.15

## Cross-references
* COG: COG0005
* GO: 0047975

## References
* Aono R et al. A pentose bisphosphate pathway for nucleoside degradation in Archaea. Nat Chem Biol 11:355-60 (2015) doi:10.1038/nchembio.1786
